Curated chemical-gene interactions, Comparative Toxicogenomics Database
Organism: organism not stated

The compound results in decreased activity of protein:
- THRB (PMID 20410157)

Compound: 3-phenoxybenzoic acid (MeSH C017618)
